Type: synthetic organic, approved drug

Targets:
1. Janus kinase 1 [JAK1] (inhibitor, inhibition; pIC50 5.8; human; PMID 28139931)
2. Janus kinase 3 [JAK3] (inhibitor, inhibition, selective; pIC50 9.5; human)

Ligand: ritlecitinib